Curated chemical-gene interactions, Comparative Toxicogenomics Database
Organism: Mus musculus

The compound results in decreased activity of protein:
- P2rx7 (PMID 31504961)

Interactions in context:
- the compound inhibits the reaction [fullerene C60 results in increased secretion of HMGB1 protein] (PMID 31504961)
- the compound inhibits the reaction [graphene oxide results in increased secretion of HMGB1 protein] (PMID 31504961)
- the compound inhibits the reaction [Nanotubes, Carbon results in increased secretion of HMGB1 protein] (PMID 31504961)
- the compound affects the reaction [Adenosine Triphosphate results in increased phosphorylation of MAPK1 protein] (PMID 17437542)
- the compound inhibits the reaction [1-palmitoyl-2-lysophosphatidylcholine promotes the reaction [Adenosine Triphosphate results in increased phosphorylation of MAPK1 protein]] (PMID 17437542)
- the compound inhibits the reaction [3'-O-(4-benzoyl)benzoyladenosine 5'-triphosphate results in increased phosphorylation of MAPK1 protein] (PMID 17437542)
- the compound affects the reaction [Adenosine Triphosphate results in increased phosphorylation of MAPK3 protein] (PMID 17437542)
- the compound inhibits the reaction [1-palmitoyl-2-lysophosphatidylcholine promotes the reaction [Adenosine Triphosphate results in increased phosphorylation of MAPK3 protein]] (PMID 17437542)
- the compound inhibits the reaction [3'-O-(4-benzoyl)benzoyladenosine 5'-triphosphate results in increased phosphorylation of MAPK3 protein] (PMID 17437542)

Effects on cell and tissue processes:
- the compound inhibits the reaction [1-palmitoyl-2-lysophosphatidylcholine promotes the reaction [[3'-O-(4-benzoyl)benzoyladenosine 5'-triphosphate affects cellular calcium ion homeostasis] which results in increased import of Calcium]], in Microglia, Cell Line, Transformed (PMID 17437542)
- the compound inhibits the reaction [1-palmitoyl-2-lysophosphatidylcholine promotes the reaction [[Adenosine Triphosphate affects cellular calcium ion homeostasis] which results in increased import of Calcium]], in Microglia, Cell Line, Transformed (PMID 17437542)
- the compound affects xenobiotic transport, in Astrocytes, Cells, Cultured (PMID 18942742)
- [the compound affects xenobiotic transport] which results in decreased uptake of Propidium, in Astrocytes, Cells, Cultured (PMID 18942742)
- [the compound affects xenobiotic transport] which results in decreased uptake of YO-PRO 1, in Astrocytes, Cells, Cultured (PMID 18942742)

Compound: 2',3'-dialdehyde ATP (MeSH C017199)
